[Protein]-L-serine (cpd19051) in ModelSEED biochemistry

formula C4H6N2O3R2, charge 0; SMILES *NC(=O)[C@H](CO)NC(*)=O

KEGG C06395

Formed in:
- H2O + [Protein]-3-O-(N-acetyl-D-glucosaminyl)-L-serine <=> N-Acetyl-D-glucosamine + [Protein]-L-serine (rxn16515, EC 3.2.1.169)
- H2O + [Protein]-3-O-(N-acetyl-D-glucosaminyl)-L-serine <=> N-Acetyl-beta-D-glucosamine + [Protein]-L-serine (rxn16516, EC 3.2.1.169)
Consumed in:
- UDP-N-acetylglucosamine + [Protein]-L-serine <=> UDP + H+ + [Protein]-3-O-(N-acetyl-D-glucosaminyl)-L-serine (rxn16520, EC 2.4.1.255)
- [Protein]-L-serine <=> [Protein]-D-serine (rxn39488)